kof (ZFIN:ZDB-GENE-071205-1)
GO-CAM causal activity model. Organism: Danio rerio.

Annotated activities:
- ZDB-GENE-071205-1 has no recorded molecular function [no data found: GO_REF:0000015]
- ZDB-GENE-071205-1 acts causally upstream of or within motor neuron axon guidance [mutant phenotype: PMID 17699608]
Other statements:
- ZDB-GENE-071205-1 has no recorded location [no data found: GO_REF:0000015]